Organism: Homo sapiens
Source: PanglaoDB, germ layer

Members (17):
- BATF3, DIO3, DKKL1, DUSP9, H19, KRT23, LAS1L, LDOC1, MBNL3, P09586, P13438, P52651, PHLDA2, PRSS8, Q99MV2, SCT, TFRC

Category: Trophoblast